Biotin biosynthesis in Vibrio vulnificus (strain CMCP6)

Class: Cofactor biosynthesis

Member: 8-amino-7-oxononanoate synthase, gene bioF (VV1_2942), UniProt Q8D8N0, EC 2.3.1.47
  6-carboxyhexanoyl-[ACP] + L-alanine + H(+) = (8S)-8-amino-7-oxononanoate + holo-[ACP] + CO2 [RHEA:42288]
  Cofactors: pyridoxal 5'-phosphate
  Function: Catalyzes the decarboxylative condensation of pimeloyl-[acyl-carrier protein] and L-alanine to produce 8-amino-7-oxononanoate (AON), [acyl-carrier protein], and carbon dioxide.
  Evidence for the pathway: by sequence model
Member: Pimeloyl-[acyl-carrier protein] methyl ester esterase, gene bioH (VV1_0862), UniProt Q8DDU4, EC 3.1.1.85
  6-carboxyhexanoyl-[ACP] methyl ester + H2O = 6-carboxyhexanoyl-[ACP] + methanol + H(+) [RHEA:42700]
  Location: Cytoplasm
  Function: The physiological role of BioH is to remove the methyl group introduced by BioC when the pimeloyl moiety is complete. It allows to synthesize pimeloyl-ACP via the fatty acid synthetic pathway through the hydrolysis of the ester bonds of pimeloyl-ACP esters.
  Evidence for the pathway: by sequence model

Sub-pathway: biotin from 7,8-diaminononanoate
Step 1 of 2: ATP-dependent dethiobiotin synthetase BioD, gene bioD (VV1_2940), UniProt Q8D8N2, EC 6.3.3.3
  (7R,8S)-7,8-diammoniononanoate + CO2 + ATP = (4R,5S)-dethiobiotin + ADP + phosphate + 3 H(+) [RHEA:15805]
  Cofactors: Mg(2+)
  Location: Cytoplasm
  Evidence for the pathway: by sequence model
Step 2 of 2: Biotin synthase, gene bioB (VV1_2943), UniProt Q8D8M9, EC 2.8.1.6
  (4R,5S)-dethiobiotin + (sulfur carrier)-SH + 2 reduced [2Fe-2S]-[ferredoxin] + 2 S-adenosyl-L-methionine = (sulfur carrier)-H + biotin + 2 5'-deoxyadenosine + 2 L-methionine + 2 oxidized [2Fe-2S]-[ferredoxin] [RHEA:22060]
  Cofactors: [4Fe-4S] cluster, [2Fe-2S] cluster
  Function: Catalyzes the conversion of dethiobiotin (DTB) to biotin by the insertion of a sulfur atom into dethiobiotin via a radical-based mechanism.
  Evidence for the pathway: by sequence model
